Pathway: XMP biosynthesis via salvage pathway
Organism: Plasmodium falciparum (isolate FCR-3 / Gambia)

Class: Purine metabolism

Sub-pathway: XMP from xanthine
Step 1 of 1: Hypoxanthine-guanine-xanthine phosphoribosyltransferase, gene LACZ, UniProt P20035, EC 2.4.2.22, 2.4.2.8
  hypoxanthine + 5-phospho-alpha-D-ribose 1-diphosphate => IMP + diphosphate [RHEA:17973]
  guanine + 5-phospho-alpha-D-ribose 1-diphosphate => GMP + diphosphate [RHEA:25424]
  xanthine + 5-phospho-alpha-D-ribose 1-diphosphate => XMP + diphosphate [RHEA:10800]
  Cofactors: Mg(2+)
  Location: Cytoplasm
  Function: Catalyzes the transfer of a ribosyl phosphate group from 5-phosphoribose 1-diphosphate to the N(9) of hypoxanthine, guanine or xanthine, leading to IMP, GMP and XMP, respectively. Plays a central role in the generation of purine nucleotides through the purine salvage pathway.
